Disease: Robinow-Sorauf syndrome
KEGG disease H02949
Category: Congenital malformation

Robinow-Sorauf syndrome is an autosomal dominant syndrome characterized by craniosynostosis and duplication of the hallux. It has been reported that mutations in TWIST1 cause this syndrome. TWIST1 encodes a basic helix-loop-helix motif shared by several DNA-binding transcription factors.

Genes:
TWIST1 (twist family bHLH transcription factor 1)

Classification:
Human diseases in ICD-11 classification > 20 Developmental anomalies > Multiple developmental anomalies or syndromes > LD24  Syndromes with skeletal anomalies as a major feature

Cross-references:
ICD-11: LD24.GY
MeSH: C537183
OMIM: 180750

References:
Cai J et al. A novel mutation in the TWIST gene, implicated in Saethre-Chotzen syndrome, is found in the original case of Robinow-Sorauf syndrome. Clin Genet 64:79-82 (2003) doi:10.1034/j.1399-0004.2003.00098.x
Kunz J et al. Identification of a frameshift mutation in the gene TWIST in a family affected with Robinow-Sorauf syndrome. J Med Genet 36:650-2 (1999)
